cis-1,2-dihydroxy-4-methylcyclohexa-3,5-diene-1-carboxylate:NADP+ oxidoreductase (decarboxylating)
KEGG reaction R05293

## Equation
cis-1,2-Dihydroxy-4-methylcyclohexa-3,5-diene-1-carboxylate + NADP+ <=> 4-Methylcatechol + CO2 + NADPH + H+

## Compounds
  NADPH (C00005, C21H30N7O17P3)
  NADP+ (C00006, C21H29N7O17P3)
  CO2 (C00011, CO2)
  H+ (C00080, H)
  cis-1,2-Dihydroxy-4-methylcyclohexa-3,5-diene-1-carboxylate (C06729, C8H10O4)
  4-Methylcatechol (C06730, C7H8O2)

## Substrate-product pairs
  NADPH / NADP+ (RC00001)
  cis-1,2-Dihydroxy-4-methylcyclohexa-3,5-diene-1-carboxylate / 4-Methylcatechol (RC00271)

## Pathways
  Xylene degradation (map00622)
  Metabolic pathways (map01100)
  Microbial metabolism in diverse environments (map01120)
  Degradation of aromatic compounds (map01220)

## Enzymes
  cis-1,2-dihydroxy-4-methylcyclohexa-3,5-diene-1-carboxylate dehydrogenase (EC 1.3.1.67)

## Orthologs
  dihydroxycyclohexadiene carboxylate dehydrogenase (benD-xylL, K05783)

## Cross-references
  RHEA: 24227
